CXCL5: innate immunity interactions
Curated in InnateDB. Organism: Homo sapiens.

- CXCL5 interacts with CXCR1 (physical association). biochemical, PMID 8702798; competition binding, T cell, PMID 9485196
- CXCL5 interacts with CXCR2 (physical association). biochemical, PMID 8702798; competition binding, T cell, PMID 9485196
- CXCL5 interacts with Darc (physical association). competition binding, endothelial cell line, PMID 13679391
- CXCL5 interacts with HNRNPD (physical association; CXCL5 rna). coimmunoprecipitation, epithelial cell, cervical cancer cell line, PMID 15257295
- CXCL5 interacts with PIGR (physical association). coimmunoprecipitation, bronchial epithelial cell, PMID 11509627
- CXCL5 physically interacts with CXCR2 (physical interaction). competition binding, embryonic kidney cell line, PMID 8702798
- Cleavage reaction involving CXCL5 and MMP1 (protein cleavage; MMP1 as enzyme, CXCL5 as enzyme target). protease assay, PMID 17375198; protease assay, PMID 18660381
- Cleavage reaction involving CXCL5 and MMP8 (protein cleavage; MMP8 as enzyme, CXCL5 as enzyme target). protease assay, PMID 17375198
- Cleavage reaction involving MMP12 and CXCL5 (protein cleavage; MMP12 as enzyme, CXCL5 as enzyme target). protease assay, PMID 18660381
- Complex of 4 interactors (physical association; IL8 dna). coimmunoprecipitation, epithelial cell, bronchial epithelial cell, PMID 11509627